Ortholog: osteoglycin
KEGG ortholog K08126
Symbol: OGN

[Functional classification]
- KEGG Orthology (KO) > Brite Hierarchies > Protein families: signaling and cellular processes > Proteoglycans
- Proteoglycans > Extracellular matrix (ECM) proteoglycans > Small leucine-rich proteoglycan (SLRP) family > class III

[Genes in model organisms]
- Homo sapiens (human): OGN
- Mus musculus (house mouse): Ogn
- Rattus norvegicus (rat): Ogn
- Danio rerio (zebrafish): ognb, ogna

[References]
- Pellegata NS et al. Mutations in KERA, encoding keratocan, cause cornea plana. Nat Genet 25:91-5 (2000) doi:10.1038/75664
